Reaction: ATP + 2'-Deoxycytidine <-> ADP + dCMP (SABIO-RK)

Bombyx mori: deoxynucleoside kinase (EC 2.7.1.145), Q9BKL3. Source: Deoxyribonucleoside kinases belonging to the thymidine kinase 2 (TK2)-like group vary significantly in substrate specificity, kinetics and feed-back regulation (PMID 11812127).
  ATP + 2'-Deoxycytidine => ADP + dCMP; rate law Hill Cooperativity; recombinant; pH 7.8, 37 °C; Hill coefficient(2'-Deoxycytidine) 2.2, Vmax 3.5e-05 katal g^-1, concentration(ATP) 0.00015 M, S_half(2'-Deoxycytidine) 6.1e-06 M
Drosophila melanogaster: deoxynucleoside kinase (EC 2.7.1.145), dnk (Q9XZT6). Source: Cloning and characterization of the multisubstrate deoxyribonucleoside kinase of Drosophila melanogaster (PMID 10446143).
  ATP + 2'-Deoxycytidine => dCMP + ADP; rate law Michaelis-Menten; recombinant; pH 8, 37 °C; Vmax 0.0001028 mol s^-1 g^-1, Vmax/Km(2'-Deoxycytidine) 38.89 l g^-1 s^-1, Km(2'-Deoxycytidine) 2.6e-06 M, concentration(ATP) 0.0025 M
  2'-Deoxycytidine + ATP => ADP + dCMP; inhibited by 2-Chloro-2'-deoxyadenosine; concentration(ATP) 0.0025 M, concentration(2'-Deoxycytidine) 1e-06 M, IC50(2-Chloro-2'-deoxyadenosine) 0.00012 ± 6e-06 M
  2'-Deoxycytidine + ATP => ADP + dCMP; inhibited by Cytarabine; concentration(ATP) 0.0025 M, IC50(1-beta-D-Arabinofuranosylcytosine) 8.9e-05 ± 2.4e-05 M, concentration(2'-Deoxycytidine) 1e-06 M
  ATP + 2'-Deoxycytidine => ADP + dCMP; inhibited by Zalcitabine; concentration(2'-Deoxycytidine) 1e-06 M, concentration(ATP) 0.0025 M, IC50(2',3'-Dideoxycytidine) 0.000838 ± 5.3e-05 M
  ATP + 2'-Deoxycytidine => dCMP + ADP; inhibited by 2'-Deoxy-3'-thiacytidine; concentration(2'-Deoxycytidine) 1e-06 M, IC50(2'-Deoxy-3'-thiacytidine) 0.000868 ± 9.5e-05 M, concentration(ATP) 0.0025 M
  ATP + 2'-Deoxycytidine => dCMP + ADP; inhibited by Stavudine; IC50(2',3'-Didehydro-3'-deoxythymidine) 0.000805 ± 0.000275 M, concentration(ATP) 0.0025 M, concentration(2'-Deoxycytidine) 1e-06 M
  ATP + 2'-Deoxycytidine => dCMP + ADP; inhibited by E-5-(2-Bromovinyl)-1-beta-D-arabinofuranosyluracil; concentration(2'-Deoxycytidine) 1e-06 M, concentration(ATP) 0.0025 M, IC50(E-5-(2-Bromovinyl)-1-beta-D-arabinofuranosyluracil) 1.58e-05 ± 2.8e-06 M
  ATP + 2'-Deoxycytidine => ADP + dCMP; inhibited by E-5-(2-Bromovinyl)-2'-deoxyuridine; concentration(ATP) 0.0025 M, concentration(2'-Deoxycytidine) 1e-06 M, IC50(E-5-(2-Bromovinyl)-2'-deoxyuridine) 1.94e-06 ± 5.4e-07 M
  ATP + 2'-Deoxycytidine => dCMP + ADP; inhibited by 1-(2-Deoxy-2-fluoro-beta-D-arabinofuranosyl)-5-iodouracil; concentration(ATP) 0.0025 M, concentration(2'-Deoxycytidine) 1e-06 M, IC50(1-(2-Deoxy-2-fluoro-beta-D-arabinofuranosyl)-5-iodouracil) 1.54e-05 ± 2.6e-06 M
Drosophila melanogaster: deoxynucleoside kinase (EC 2.7.1.145), dnk (Q9XZT6). Source: Functional expression of a multisubstrate deoxyribonucleoside kinase from Drosophila melanogaster and its C-terminal deletion mutants (PMID 10692477).
  ATP + 2'-Deoxycytidine => ADP + dCMP; rate law Michaelis-Menten; recombinant; pH 8, 37 °C; Km(2'-Deoxycytidine) 2.3e-06 M, kcat/Km(2'-Deoxycytidine) 7.2e+06 M^-1 s^-1, kcat 16.5 s^-1, Vmax 0.00057 mol s^-1 g^-1, concentration(2'-Deoxycytidine) 2e-07 to 2e-05 M, concentration(ATP) 0.0025 M
Drosophila melanogaster: deoxynucleoside kinase (EC 2.7.1.145), dnk (Q9XZT6). Source: Four deoxynucleoside kinase activities from Drosophila melanogaster are contained within a single monomeric enzyme, a new multifunctional deoxynucleoside kinase (PMID 9461577).
  2'-Deoxycytidine + ATP => ADP + dCMP; tissue Schneider S2 cell; rate law Michaelis-Menten; pH 8, 37 °C; concentration(2'-Deoxycytidine) 5e-08 to 1e-05 M, Vmax 0.0004783 mol s^-1 g^-1, kcat/Km(2'-Deoxycytidine) 1.4e+07 M^-1 s^-1, kcat 15 s^-1, Km(2'-Deoxycytidine) 1e-06 M, concentration(ATP) 0.0025 M
  2'-Deoxycytidine + ATP => ADP + dCMP; tissue Schneider S2 cell; rate law Michaelis-Menten; pH 8, 37 °C; concentration(ATP) 1e-07 to 0.0001 M, Km(ATP) 1.4e-06 M, concentration(2'-Deoxycytidine) 5e-07 to 2e-06 M
  2'-Deoxycytidine + ATP => ADP + dCMP; tissue Schneider S2 cell; inhibited by Thymidine; rate law Competitive inhibition; pH 8, 37 °C; concentration(ATP) 0.0025 M, concentration(2'-Deoxycytidine) 1e-05 M, Ki(Thymidine) 1e-06 M
Homo sapiens: adenosine kinase (EC 2.7.1.20), ADK (P55263). Source: Purine nucleoside kinases in human T- and B-lymphoblasts (PMID 6315069).
  ATP + 2'-Deoxycytidine => dCMP + ADP; tissue T-lymphocyte; rate law Michaelis-Menten; pH 8, 37 °C; concentration(2'-Deoxycytidine) 5e-07 to 0.0001 M, concentration(ATP) 0.01 M, Vmax 3.967e-09 mol s^-1 g^-1, Km(2'-Deoxycytidine) 8e-06 M
Homo sapiens: thymidine kinase (EC 2.7.1.21).
  ATP + 2'-Deoxycytidine => ADP + dCMP; rate law Michaelis-Menten; recombinant; pH 7.6; Vmax 1.315e-05 ± 4.667e-07 mol s^-1 g^-1, concentration(2'-Deoxycytidine) 1e-06 to 0.000321 M, Km(2'-Deoxycytidine) 1.1e-05 ± 1e-06 M, concentration(ATP) 0.002 M
  2'-Deoxycytidine + ATP => dCMP + ADP; rate law Hill Cooperativity; recombinant; pH 7.6; S_half(ATP) 3.7e-05 ± 9e-06 M, Vmax 1.193e-05 ± 6.5e-07 mol s^-1 g^-1, concentration(ATP) 5e-06 to 0.002 M, Hill coefficient(ATP) 0.6, concentration(2'-Deoxycytidine) 0.0001 M
  2'-Deoxycytidine + ATP => dCMP + ADP; rate law Competitive inhibition; recombinant; pH 7.6; Ki(Thymidine) 4.9e-06 ± 1e-06 M, concentration(2'-Deoxycytidine) 1e-06 to 0.000321 M, concentration(ATP) 0.002 M
  ATP + 2'-Deoxycytidine => dCMP + ADP; rate law Competitive inhibition; recombinant; pH 7.6; Ki(dCTP) 8.7e-07 ± 1e-07 M, concentration(2'-Deoxycytidine) 1e-06 to 0.000321 M, concentration(ATP) 0.002 M
  2'-Deoxycytidine + ATP => ADP + dCMP; rate law Noncompetitive inhibition; recombinant; pH 7.6; concentration(ATP) 0.002 M, Ki(dTTP) 2.5e-06 ± 3e-07 M, concentration(2'-Deoxycytidine) 1e-06 to 0.000321 M
Homo sapiens: thymidine kinase (EC 2.7.1.21), TK2 (O00142). Source: Cloning and characterization of the multisubstrate deoxyribonucleoside kinase of Drosophila melanogaster (PMID 10446143).
  ATP + 2'-Deoxycytidine => dCMP + ADP; inhibited by Thymidine; concentration(ATP) 0.0025 M, concentration(2'-Deoxycytidine) 1e-06 M, IC50(Deoxythymidine) 6.04e-05 ± 7.3e-06 M
  2'-Deoxycytidine + ATP => dCMP + ADP; inhibited by Zalcitabine; concentration(2'-Deoxycytidine) 1e-06 M, concentration(ATP) 0.0025 M, IC50(2',3'-Dideoxycytidine) 0.000661 ± 0.000102 M
  ATP + 2'-Deoxycytidine => dCMP + ADP; inhibited by 2',2'-Difluorodeoxycytidine; IC50(2',2'-Difluorodeoxycytidine) 0.000948 ± 7.3e-05 M, concentration(ATP) 0.0025 M, concentration(2'-Deoxycytidine) 1e-06 M
  2'-Deoxycytidine + ATP => ADP + dCMP; inhibited by 2',3'-Dideoxythymidine; IC50(2',3'-Dideoxythymidine) 0.000526 ± 8e-05 M, concentration(2'-Deoxycytidine) 1e-06 M, concentration(ATP) 0.0025 M
  ATP + 2'-Deoxycytidine => ADP + dCMP; inhibited by E-5-(2-Bromovinyl)-1-beta-D-arabinofuranosyluracil; IC50(E-5-(2-Bromovinyl)-1-beta-D-arabinofuranosyluracil) 0.000485 ± 2.1e-05 M, concentration(2'-Deoxycytidine) 1e-06 M, concentration(ATP) 0.0025 M
  2'-Deoxycytidine + ATP => dCMP + ADP; inhibited by E-5-(2-Bromovinyl)-2'-deoxyuridine; concentration(2'-Deoxycytidine) 1e-06 M, concentration(ATP) 0.0025 M, IC50(E-5-(2-Bromovinyl)-2'-deoxyuridine) 9.03e-06 ± 6.03e-06 M
  ATP + 2'-Deoxycytidine => ADP + dCMP; inhibited by 5-Fluoro-2'-deoxyuridine; IC50(5-Fluoro-2'-deoxyuridine) 0.000845 ± 5.3e-05 M, concentration(2'-Deoxycytidine) 1e-06 M, concentration(ATP) 0.0025 M
  2'-Deoxycytidine + ATP => ADP + dCMP; inhibited by 1-(2-Deoxy-2-fluoro-beta-D-arabinofuranosyl)-5-iodouracil; concentration(ATP) 0.0025 M, IC50(1-(2-Deoxy-2-fluoro-beta-D-arabinofuranosyl)-5-iodouracil) 0.000469 ± 1.5e-05 M, concentration(2'-Deoxycytidine) 1e-06 M
Homo sapiens: thymidine kinase (EC 2.7.1.21), TK2 (O00142). Source: Diverging Substrate Specificity of Pure Human Thymidine Kinases 1 and 2 Against Antiviral Dideoxynucleosides (PMID 2026611).
  ATP + 2'-Deoxycytidine => ADP + dCMP; tissue spleen; rate law Michaelis-Menten; pH 8, 22 °C; Vmax/Km(2'-Deoxycytidine) 0.4167 l g^-1 s^-1, Vmax 1.5e-05 mol s^-1 g^-1, concentration(ATP) 0.0025 M, Km(2'-Deoxycytidine) 3.6e-05 M, concentration(2'-Deoxycytidine) 0 to 1e-05 M
  2'-Deoxycytidine + ATP => ADP + dCMP; tissue spleen; rate law Michaelis-Menten; pH 8, 22 °C; concentration(2'-Deoxycytidine) 1e-05 M, concentration(ATP) 0 to 0.0025 M, Km(ATP) 3e-06 M
  2'-Deoxycytidine + ATP => ADP + dCMP; tissue spleen; inhibited by 3'-Azido-2',3'-dideoxythymidine; rate law Competitive inhibition; pH 8, 22 °C; concentration(ATP) 0.0025 M, concentration(2'-Deoxycytidine) 0 to 1e-05 M, Ki(3'-Azido-2',3'-dideoxythymidine) 0.00013 M
  ATP + 2'-Deoxycytidine => ADP + dCMP; tissue spleen; inhibited by Thymidine; rate law Competitive inhibition; pH 8, 22 °C; concentration(ATP) 0.0025 M, concentration(2'-Deoxycytidine) 0 to 1e-05 M, Ki(Thymidine) 6e-06 M
  2'-Deoxycytidine + ATP => ADP + dCMP; tissue spleen; inhibited by 2'-Deoxyuridine; rate law Competitive inhibition; pH 8, 22 °C; concentration(2'-Deoxycytidine) 0 to 1e-05 M, Ki(2'-Deoxyuridine) 0.00069 M, concentration(ATP) 0.0025 M
Homo sapiens: deoxycytidine kinase (EC 2.7.1.74).
  ATP + 2'-Deoxycytidine => ADP + dCMP; rate law Michaelis-Menten; pH 7.5; Km(2'-Deoxycytidine) 1.5e-06 M, concentration(ATP) 0.0025 M, Vmax 3.333e-06 mol s^-1 g^-1
  ATP + 2'-Deoxycytidine => ADP + dCMP; rate law Biphasic; pH 7.5, 37 °C; concentration(ATP) 0.0005 to 0.01 M, Vmax 5.278e-08 mol s^-1 g^-1, Km(2'-Deoxycytidine) 5e-06 M, Km(2'-Deoxycytidine) 3e-07 M, concentration(2'-Deoxycytidine) 1e-07 to 8e-05 M, Vmax 1.028e-07 mol s^-1 g^-1
  2'-Deoxycytidine + ATP => dCMP + ADP; rate law Biphasic; pH 7.5, 37 °C; Vmax 2.222e-09 mol s^-1 g^-1, concentration(2'-Deoxycytidine) 1e-07 to 8e-05 M, Vmax 1.667e-09 mol s^-1 g^-1, Km(2'-Deoxycytidine) 4e-07 M, Km(2'-Deoxycytidine) 5e-06 M, concentration(ATP) 0.0005 to 0.01 M
Homo sapiens: deoxycytidine kinase (EC 2.7.1.74), TK2 (O00142). Source: Purification and characterization of deoxycytidine kinase from acute myeloid leukemia cell mitochondria (PMID 8399394).
  2'-Deoxycytidine + ATP => ADP + dCMP; tissue acute myeloid leukemia cell; rate law Michaelis-Menten; pH 7.5, 37 °C; Km(2'-Deoxycytidine) 1.67e-05 M, Vmax 1.067e-06 mol s^-1 g^-1, concentration(ATP) 0.005 M, concentration(unknown compound) 0.003 mg/ml, concentration(2'-Deoxycytidine) 1e-06 to 4e-05 M
  ATP + 2'-Deoxycytidine => dCMP + ADP; tissue acute myeloid leukemia cell; inhibited by dCTP; rate law Inhibition; pH 7.5, 37 °C; concentration(dCTP) 0 to 0.001 M, concentration(2'-Deoxycytidine) 4e-05 M, Ki(dCTP) 1.75e-05 M, Km(2'-Deoxycytidine) 1.67e-05 M, concentration(ATP) 0.003 M, Vmax 8e-07 ± 2.5e-08 mol s^-1 g^-1, concentration(unknown compound) 0.003 mg/ml
  2'-Deoxycytidine + ATP => dCMP + ADP; tissue acute myeloid leukemia cell; inhibited by dTTP; rate law Inhibition; pH 7.5, 37 °C; Km(2'-Deoxycytidine) 1.67e-05 M, Ki(dTTP) 3.7e-05 M, concentration(dTTP) 0 to 0.001 M, Vmax 8e-07 ± 2.5e-08 mol s^-1 g^-1, concentration(ATP) 0.003 M, concentration(2'-Deoxycytidine) 4e-05 M, concentration(unknown compound) 0.003 mg/ml
Homo sapiens: deoxycytidine kinase (EC 2.7.1.74), DCK (P27707). Source: Cloning and characterization of the multisubstrate deoxyribonucleoside kinase of Drosophila melanogaster (PMID 10446143).
  ATP + 2'-Deoxycytidine => ADP + dCMP; inhibited by 2-Chloro-2'-deoxyadenosine; concentration(2'-Deoxycytidine) 1e-06 M, concentration(ATP) 0.0025 M, IC50(2-Chloro-2'-deoxyadenosine) 0.000154 ± 3e-05 M
  2'-Deoxycytidine + ATP => ADP + dCMP; inhibited by Cytarabine; concentration(ATP) 0.0025 M, concentration(2'-Deoxycytidine) 1e-06 M, IC50(1-beta-D-Arabinofuranosylcytosine) 0.000555 ± 0.000302 M
  2'-Deoxycytidine + ATP => ADP + dCMP; inhibited by 2',2'-Difluorodeoxycytidine; concentration(2'-Deoxycytidine) 1e-06 M, IC50(2',2'-Difluorodeoxycytidine) 0.000137 ± 7.6e-05 M, concentration(ATP) 0.0025 M
Homo sapiens: deoxycytidine kinase (EC 2.7.1.74), DCK (P27707). Source: Structure of human dCK suggests strategies to improve anticancer and antiviral therapy (PMID 12808445).
  2'-Deoxycytidine + ATP => dCMP + ADP; rate law Random Bi Bi; recombinant; pH 7.5, 37 °C; concentration(ATP) 0.001 M, concentration(2'-Deoxycytidine) 1e-05 to 0.001 M, Km(2'-Deoxycytidine) 6.2e-06 M, kcat 0.03 s^-1, concentration(unknown compound) 4e-07 M, kcat/Km(2'-Deoxycytidine) 4800 M^-1 s^-1
  2'-Deoxycytidine + ATP => ADP + dCMP; concentration(2'-Deoxycytidine) 1e-05 to 0.001 M, Km(2'-Deoxycytidine) 4e-06 M, concentration(Enzyme) 4e-07 M, kcat/Km(2'-Deoxycytidine) 2.325e+05 M^-1 s^-1, kcat 0.93 s^-1, concentration(ATP) 0.001 M
Homo sapiens: deoxycytidine kinase (EC 2.7.1.74), DCK (P27707). Source: Activity profiles of deoxynucleoside kinases and 5`-nucleotidases in cultured adipocytes and myoblastic cells: insights into mitochondrial toxicity of nucleoside analogs (PMID 15748706).
  2'-Deoxycytidine + ATP => ADP + dCMP; tissue CEM cell; activated by Thymidine; concentration(Thymidine) 0.0015 M, concentration(ATP) 0.005 M, specific enz. activity 8.683e-10 ± 2.833e-11 mol s^-1 g^-1, concentration(2'-Deoxycytidine) 1.1e-05 M
Homo sapiens: deoxycytidine kinase (EC 2.7.1.74), DCK (P27707). Source: Purine nucleoside kinases in human T- and B-lymphoblasts (PMID 6315069).
  ATP + 2'-Deoxycytidine => ADP + dCMP; tissue T-lymphocyte; rate law Michaelis-Menten; pH 8, 37 °C; Km(2'-Deoxycytidine) 5e-06 M, concentration(2'-Deoxycytidine) 5e-07 to 0.0001 M, concentration(ATP) 0.01 M, Vmax 2.6e-09 mol s^-1 g^-1
Homo sapiens: deoxycytidine kinase (EC 2.7.1.74), DCK (P27707). Source: Purification and characterization of deoxycytidine kinase from acute myeloid leukemia cell mitochondria (PMID 8399394).
  2'-Deoxycytidine + ATP => ADP + dCMP; tissue acute myeloid leukemia cell; rate law Michaelis-Menten; pH 7.5, 37 °C; Km(2'-Deoxycytidine) 2.04e-06 M, concentration(2'-Deoxycytidine) 5e-07 to 1e-05 M, Vmax 1.383e-06 mol s^-1 g^-1, concentration(unknown compound) 0.002 mg/ml, concentration(ATP) 0.005 M
  2'-Deoxycytidine + ATP => dCMP + ADP; tissue acute myeloid leukemia cell; inhibited by dCTP; rate law Inhibition; pH 7.5, 37 °C; concentration(ATP) 0.003 M, Km(2'-Deoxycytidine) 2.04e-06 M, Ki(dCTP) 1.39e-05 M, Vmax 1.2e-06 ± 1.383e-07 mol s^-1 g^-1, concentration(unknown compound) 0.002 mg/ml, concentration(dCTP) 0 to 0.001 M, concentration(2'-Deoxycytidine) 4e-05 M
  2'-Deoxycytidine + ATP => dCMP + ADP; tissue acute myeloid leukemia cell; inhibited by UDP; rate law Inhibition; pH 7.5, 37 °C; concentration(2'-Deoxycytidine) 4e-05 M, Ki(UDP) 2.35e-05 M, concentration(ATP) 0.003 M, Km(2'-Deoxycytidine) 2.04e-06 M, concentration(UDP) 0 to 0.001 M, Vmax 1.2e-06 ± 1.383e-07 mol s^-1 g^-1, concentration(unknown compound) 0.002 mg/ml
Human herpesvirus 1: thymidine kinase (EC 2.7.1.21), TK (Q9QNF7). Source: Cloning and characterization of the multisubstrate deoxyribonucleoside kinase of Drosophila melanogaster (PMID 10446143).
  2'-Deoxycytidine + ATP => ADP + dCMP; inhibited by Deoxyguanosine; concentration(ATP) 0.0025 M, IC50(Deoxyguanosine) 0.000401 ± 0.000188 M, concentration(2'-Deoxycytidine) 1e-06 M
  ATP + 2'-Deoxycytidine => dCMP + ADP; inhibited by Thymidine; concentration(ATP) 0.0025 M, concentration(2'-Deoxycytidine) 1e-06 M, IC50(Deoxythymidine) 3.72e-06 ± 3.5e-07 M
  ATP + 2'-Deoxycytidine => ADP + dCMP; inhibited by 2',2'-Difluorodeoxyguanosine; concentration(2'-Deoxycytidine) 1e-06 M, concentration(ATP) 0.0025 M, IC50(2',2'-Difluorodeoxyguanosine) 0.0001 ± 2.7e-05 M
  ATP + 2'-Deoxycytidine => dCMP + ADP; inhibited by 3'-Azido-2',3'-dideoxythymidine; concentration(2'-Deoxycytidine) 1e-06 M, concentration(ATP) 0.0025 M, IC50(3'-Azido-2',3'-dideoxythymidine) 1.14e-05 ± 1.9e-06 M
  2'-Deoxycytidine + ATP => dCMP + ADP; inhibited by 2',3'-Dideoxythymidine; IC50(2',3'-Dideoxythymidine) 6.54e-06 ± 1.08e-06 M, concentration(2'-Deoxycytidine) 1e-06 M, concentration(ATP) 0.0025 M
  2'-Deoxycytidine + ATP => dCMP + ADP; inhibited by Stavudine; IC50(2',3'-Didehydro-3'-deoxythymidine) 0.0003 ± 3.7e-05 M, concentration(ATP) 0.0025 M, concentration(2'-Deoxycytidine) 1e-06 M
  ATP + 2'-Deoxycytidine => dCMP + ADP; inhibited by E-5-(2-Bromovinyl)-2'-deoxyuridine; concentration(2'-Deoxycytidine) 1e-06 M, IC50(E-5-(2-Bromovinyl)-2'-deoxyuridine) 3.09e-06 ± 1.39e-06 M, concentration(ATP) 0.0025 M
  2'-Deoxycytidine + ATP => ADP + dCMP; inhibited by 1-(2-Deoxy-2-fluoro-beta-D-arabinofuranosyl)-5-iodouracil; concentration(ATP) 0.0025 M, IC50(1-(2-Deoxy-2-fluoro-beta-D-arabinofuranosyl)-5-iodouracil) 5.05e-06 ± 2.58e-06 M, concentration(2'-Deoxycytidine) 1e-06 M
Lactobacillus acidophilus: deoxycytidine kinase (EC 2.7.1.74), Q7M0X4. Source: Multisubstrate analogs for deoxynucleoside kinases. Triphosphate end products and synthetic bisubstrate analogs exhibit identical modes of binding and are useful probes for distinguishing kinetic mechanisms (PMID 3023328).
  2'-Deoxycytidine + ATP => ADP + dCMP; inhibited by 2'-Deoxycytidine 5'-adenosine 5'''-P1,P4-tetraphosphate; rate law Competitive inhibition; pH 8, 20 °C; Kd(2'-Deoxycytidine) 6.2e-05 M, concentration(ATP) 8e-05 to 0.0005 M, Ki(2'-Deoxycytidine 5'-adenosine 5'''-P1,P4-tetraphosphate) 8e-06 M, Km(ATP) 0.001 M, concentration(2'-Deoxycytidine) 1e-05 M, concentration(2'-Deoxycytidine 5'-adenosine 5'''-P1,P4-tetraphosphate) 2e-06 to 1e-05 M
  ATP + 2'-Deoxycytidine => ADP + dCMP; inhibited by 2'-Deoxycytidine 5'-adenosine 5'''-P1,P4-tetraphosphate; rate law Competitive inhibition; pH 8, 20 °C; Km(2'-Deoxycytidine) 8.5e-05 M, concentration(2'-Deoxycytidine) 2e-06 to 2e-05 M, Ki(2'-Deoxycytidine 5'-adenosine 5'''-P1,P4-tetraphosphate) 9.2e-06 M, concentration(ATP) 0.0003 M, concentration(2'-Deoxycytidine) 2e-06 to 1e-05 M, Kd(ATP) 0.00102 M
  ATP + 2'-Deoxycytidine => dCMP + ADP; inhibited by dCTP; rate law Competitive inhibition; pH 8, 20 °C; Kd(2'-Deoxycytidine) 7.2e-05 M, concentration(ATP) 8e-05 to 0.0005 M, Ki(dCTP) 1e-06 M, concentration(2'-Deoxycytidine) 1e-05 M, concentration(dCTP) 0 to 2e-06 M
  2'-Deoxycytidine + ATP => ADP + dCMP; inhibited by dCTP; rate law Competitive inhibition; pH 8, 20 °C; Kd(ATP) 0.00095 M, concentration(2'-Deoxycytidine) 2e-06 to 2e-05 M, concentration(ATP) 0.0005 M, concentration(dCTP) 0 to 2e-06 M, Ki(dCTP) 1.5e-06 M
  ATP + 2'-Deoxycytidine => ADP + dCMP; inhibited by 2'-Deoxycytidine 5'-adenosine 5'''-P1,P4-tetraphosphate; rate law Random Bi Bi with multisubstrate inhibition; pH 8, 20 °C; concentration(2'-Deoxycytidine 5'-adenosine 5'''-P1,P4-tetraphosphate) 2e-06 to 1e-05 M, concentration(2'-Deoxycytidine) 2e-06 to 2e-05 M, Ki(2'-Deoxycytidine 5'-adenosine 5'''-P1,P4-tetraphosphate) 8e-06 to 9.2e-06 M, Km(ATP) 0.001 M, concentration(ATP) 8e-05 to 0.0005 M, Km(2'-Deoxycytidine) 8.5e-05 M
  ATP + 2'-Deoxycytidine => dCMP + ADP; inhibited by dCTP; rate law Random Bi Bi with multisubstrate inhibition; pH 8, 20 °C; Km(ATP) 0.001 M, Ki(dCTP) 1e-06 to 1.5e-06 M, concentration(ATP) 8e-05 to 0.0005 M, Km(2'-Deoxycytidine) 8.5e-05 M, concentration(dCTP) 0 to 2e-06 M, concentration(2'-Deoxycytidine) 2e-06 to 2e-05 M
Macaca fascicularis: deoxycytidine kinase (EC 2.7.1.74).
  2'-Deoxycytidine + ATP => ADP + dCMP; rate law Michaelis-Menten; pH 7.5; Km(2'-Deoxycytidine) 2e-06 M, concentration(ATP) 0.0025 M, Vmax 8.333e-09 mol s^-1 g^-1
Mus musculus: thymidine kinase (EC 2.7.1.21), Tk2 (Q9R088). Source: Cloning and characterization of full-length mouse thymidine kinase 2: the N-terminal sequence directs import of the precursor protein into mitochondria (PMID 11023833).
  2'-Deoxycytidine + ATP => dCMP + ADP; rate law Michaelis-Menten; recombinant; pH 7.6; concentration(2'-Deoxycytidine) 0 to 1e-05 M, Vmax/Km(2'-Deoxycytidine) 0.1833 l g^-1 s^-1, concentration(ATP) 0.005 M, Vmax 4.5e-06 mol s^-1 g^-1, Km(2'-Deoxycytidine) 2.51e-05 M
  ATP + 2'-Deoxycytidine => dCMP + ADP; rate law Michaelis-Menten; recombinant; pH 7.6; concentration(2'-Deoxycytidine) 0 to 1e-05 M, concentration(ATP) 0.005 M, Vmax/Km(2'-Deoxycytidine) 1 l g^-1 s^-1, Km(2'-Deoxycytidine) 2.36e-05 M, Vmax 2.343e-05 mol s^-1 g^-1
  ATP + 2'-Deoxycytidine => dCMP + ADP; rate law Michaelis-Menten; recombinant; pH 7.6; concentration(2'-Deoxycytidine) 0 to 1e-05 M, concentration(ATP) 0.005 M, Vmax 3.285e-05 mol s^-1 g^-1, Vmax/Km(2'-Deoxycytidine) 2.85 l g^-1 s^-1, Km(2'-Deoxycytidine) 1.15e-05 M
Mus musculus: deoxycytidine kinase (EC 2.7.1.74).
  2'-Deoxycytidine + ATP => ADP + dCMP; rate law Michaelis-Menten; pH 7.5; Vmax 3.333e-09 mol s^-1 g^-1, concentration(ATP) 0.0025 M, Km(2'-Deoxycytidine) 1.8e-06 M
Mus musculus: deoxycytidine kinase (EC 2.7.1.74), Dck (P43346). Source: Activity profiles of deoxynucleoside kinases and 5`-nucleotidases in cultured adipocytes and myoblastic cells: insights into mitochondrial toxicity of nucleoside analogs (PMID 15748706).
  ATP + 2'-Deoxycytidine => ADP + dCMP; tissue adipocyte; activated by Thymidine; concentration(2'-Deoxycytidine) 1.1e-05 M, specific enz. activity 9.5e-11 ± 1.667e-11 mol s^-1 g^-1, concentration(Thymidine) 0.0015 M, concentration(ATP) 0.005 M
Mycoplasma mycoides: deoxycytidine kinase (EC 2.7.1.74), dGUOK (Q93IG4). Source: Novel deoxynucleoside-phosphorylating enzymes in mycoplasmas: evidence for efficient utilization of deoxynucleosides (PMID 11737647).
  2'-Deoxycytidine + ATP => dCMP + ADP; cofactor Mg2+; rate law Michaelis-Menten; recombinant; pH 7.4, 37 °C; Km(2'-Deoxycytidine) 0.000177 ± 1.5e-05 M, Vmax 5.063e-05 ± 1.3e-06 mol s^-1 g^-1, kcat/Km(2'-Deoxycytidine) 7000 M^-1 s^-1, kcat 1.23 s^-1, concentration(ATP) 0.001 M, concentration(Mg2+) 0.001 M
  2'-Deoxycytidine + ATP => ADP + dCMP; inhibited by Deoxyadenosine; cofactor Mg2+; concentration(Mg2+) 0.001 M, concentration(ATP) 0.001 M, IC50(2'-Deoxyadenosine) 1.2e-05 M
Mycoplasma mycoides: deoxycytidine kinase (EC 2.7.1.74), dGUOK (Q93IG4). Source: Kinetic mechanism of deoxyadenosine kinase from Mycoplasma determined by surface plasmon resonance technology (PMID 16401080).
  2'-Deoxycytidine + ATP => dCMP + ADP; cofactor Mg2+; rate law Michaelis-Menten; recombinant; pH 7.4, 22 °C; concentration(2'-Deoxycytidine) 2e-06 to 0.0015 M, Km(2'-Deoxycytidine) 0.000121 ± 1.3e-05 M, concentration(ATP) 0.001 M, concentration(unknown compound) 0.02 mg/ml, concentration(Mg2+) 0.002 M
Rattus norvegicus: deoxycytidine kinase (EC 2.7.1.74), Dck (P48769). Source: Activity profiles of deoxynucleoside kinases and 5`-nucleotidases in cultured adipocytes and myoblastic cells: insights into mitochondrial toxicity of nucleoside analogs (PMID 15748706).
  2'-Deoxycytidine + ATP => ADP + dCMP; tissue myoblast cell line; activated by Thymidine; concentration(Thymidine) 0.0015 M, specific enz. activity 3.05e-10 ± 2.667e-11 mol s^-1 g^-1, concentration(2'-Deoxycytidine) 1.1e-05 M, concentration(ATP) 0.005 M
  2'-Deoxycytidine + ATP => ADP + dCMP; tissue myoblast cell line; activated by Thymidine; concentration(2'-Deoxycytidine) 1.1e-05 M, concentration(ATP) 0.005 M, concentration(Thymidine) 0.0015 M, specific enz. activity 2.433e-10 ± 1.167e-11 mol s^-1 g^-1
Rattus norvegicus: deoxycytidine kinase (EC 2.7.1.74), Dck (P48769). Source: Regulation of deoxynucleoside kinase activities in rat liver mitochondria (PMID 6121703).
  ATP + 2'-Deoxycytidine => dCMP + ADP; tissue liver; rate law Michaelis-Menten; recombinant; pH 7.8, 37 °C; Vmax 1.833e-10 ± 3.667e-11 mol s^-1 g^-1, Km(2'-Deoxycytidine) 2.68e-05 M, concentration(ATP) 0.01 M, concentration(2'-Deoxycytidine) 0 to 0.0005 M
  ATP + 2'-Deoxycytidine => ADP + dCMP; tissue liver; rate law Michaelis-Menten; recombinant; pH 7.8, 37 °C; concentration(2'-Deoxycytidine) 0 to 0.0005 M, concentration(ATP) 0.01 M, Vmax 8.833e-10 ± 5.333e-11 mol s^-1 g^-1, Km(2'-Deoxycytidine) 2.68e-05 M
  ATP + 2'-Deoxycytidine => ADP + dCMP; tissue liver; rate law Michaelis-Menten; recombinant; pH 7.8, 37 °C; Vmax 7.833e-10 ± 6e-11 mol s^-1 g^-1, Km(2'-Deoxycytidine) 2.68e-05 M, concentration(ATP) 0.01 M, concentration(2'-Deoxycytidine) 0 to 0.0005 M
  2'-Deoxycytidine + ATP => ADP + dCMP; tissue liver; rate law Michaelis-Menten; recombinant; pH 7.8, 37 °C; concentration(ATP) 0.01 M, concentration(2'-Deoxycytidine) 0 to 0.0005 M, Vmax 2.167e-10 ± 2.167e-11 mol s^-1 g^-1, Km(2'-Deoxycytidine) 2.68e-05 M
  ATP + 2'-Deoxycytidine => dCMP + ADP; tissue liver; inhibited by dTTP; rate law Inhibition; recombinant; pH 7.8, 37 °C; concentration(ATP) 0.01 M, concentration(2'-Deoxycytidine) 0 to 0.0005 M, Ki(dTTP) 0.0061 M, Vmax 9e-10 ± 5.833e-11 mol s^-1 g^-1, concentration(dTTP) 0.0005 M
  ATP + 2'-Deoxycytidine => ADP + dCMP; tissue liver; inhibited by dCTP; rate law Inhibition; recombinant; pH 7.8, 37 °C; concentration(2'-Deoxycytidine) 0 to 0.0005 M, concentration(ATP) 0.01 M, concentration(dCTP) 0.0005 M, Ki(dCTP) 0.0047 M, Vmax 9e-10 ± 5.833e-11 mol s^-1 g^-1
Staphylococcus aureus: deoxyadenosine kinase (EC 2.7.1.76), dak (Q0H0H0). Source: Deoxyribonucleoside kinases activate nucleoside antibiotics in severely pathogenic bacteria (PMID 17526755).
  ATP + 2'-Deoxycytidine => ADP + dCMP; rate law Michaelis-Menten; recombinant; pH 8; kcat 0.56 s^-1, Vmax 2.167e-05 ± 1.167e-05 mol s^-1 g^-1, concentration(ATP) 0.0025 M, Km(2'-Deoxycytidine) 3.44e-05 ± 1.32e-05 M, kcat/Km(2'-Deoxycytidine) 1.62e+04 M^-1 s^-1
Xenopus laevis: deoxynucleoside kinase (EC 2.7.1.145), tk2.S (Q8UVZ9). Source: Deoxyribonucleoside kinases belonging to the thymidine kinase 2 (TK2)-like group vary significantly in substrate specificity, kinetics and feed-back regulation (PMID 11812127).
  2'-Deoxycytidine + ATP => dCMP + ADP; tissue brain; rate law Michaelis-Menten; recombinant; pH 7.8, 37 °C; Km(2'-Deoxycytidine) 3.1e-05 M, Vmax 0.0001833 katal g^-1, concentration(ATP) 0.00015 M
  2'-Deoxycytidine + ATP => ADP + dCMP; tissue brain; inhibited by dCTP; rate law Competitive inhibition; recombinant; pH 7.8, 37 °C; Ki(dCTP) 1.9e-06 ± 4e-07 M, Vmax 3.5e-05 katal g^-1, Km(2'-Deoxycytidine) 6.1e-06 M, concentration(ATP) 0.0025 M
  2'-Deoxycytidine + ATP => dCMP + ADP; tissue brain; inhibited by dCTP; rate law Competitive inhibition; recombinant; pH 7.8, 37 °C; Km(ATP) 2.5e-06 M, concentration(2'-Deoxycytidine) 1e-05 M, Ki(dCTP) 3.5e-08 ± 4e-09 M
  ATP + 2'-Deoxycytidine => dCMP + ADP; tissue brain; inhibited by dTTP; rate law Uncompetitive inhibition; recombinant; pH 7.8, 37 °C; Vmax 3.5e-05 katal g^-1, Km(2'-Deoxycytidine) 6.1e-06 M, Ki(dTTP) 3.217e-05 ± 7.6e-06 M, concentration(ATP) 0.0025 M
  2'-Deoxycytidine + ATP => dCMP + ADP; tissue brain; inhibited by dTTP; rate law Competitive inhibition; recombinant; pH 7.8, 37 °C; Km(ATP) 2.5e-06 M, Ki(dTTP) 1.87e-05 ± 4.5e-06 M, concentration(2'-Deoxycytidine) 1e-05 M